OptFlux repository model iYali4: Phenylalanine, tyrosine and tryptophan biosynthesis
Organism: Yarrowia lipolytica CLIB122
26 reactions and 17 genes.

- H2O_H2O + D-erythrose 4-phosphate_C4H9O7P + phosphoenolpyruvate_C3H5O6P → 7-phospho-2-dehydro-3-deoxy-D-arabino-heptonic acid_C7H10O10P + phosphate_H3O4P in the mitochondrion. 2-deoxy-D-arabino-heptulosonate 7-phosphate synthetase (EC 2.5.1.54), encoded by YALI0B20020g or YALI0C06952g. Closed in the default model.
- L-glutamate_C5H9NO4 + 3-(4-hydroxyphenyl)pyruvate_C9H8O4 → 2-oxoglutarate_C5H6O5 + L-tyrosine_C9H11NO3 in the peroxisome. tyrosine transaminase (EC 2.6.1.5), encoded by YALI0B02178g or YALI0F29337g.
- 3-dehydroquinate_C7H10O6 → H2O_H2O + 3-dehydroshikimate_C7H8O5 in the cytoplasm. 3-dehydroquinate dehydratase (EC 4.2.1.10), encoded by YALI0F12639g.
- H2O_H2O + D-erythrose 4-phosphate_C4H9O7P + phosphoenolpyruvate_C3H5O6P → phosphate_H3O4P + 7-phospho-2-dehydro-3-deoxy-D-arabino-heptonic acid_C7H10O10P in the cytoplasm. 3-deoxy-D-arabino-heptulosonate 7-phosphate synthetase (EC 2.5.1.54), encoded by YALI0B20020g or YALI0C06952g.
- 7-phospho-2-dehydro-3-deoxy-D-arabino-heptonic acid_C7H10O10P → phosphate_H3O4P + 3-dehydroquinate_C7H10O6 in the cytoplasm. 3-dehydroquinate synthase (EC 4.2.3.4), encoded by YALI0F12639g.
- H2O_H2O + 4-fumaryl-acetoacetate → H+_p+1 + fumarate_C4H4O4 + acetoacetate in the cytoplasm. fumarylacetoacetase (EC 3.7.1.2), no gene assigned.
- H+_p+1 + 1-(2-carboxyphenylamino)-1-deoxy-D-ribulose 5-phosphate_C12H16NO9P → H2O_H2O + carbon dioxide_CO2 + 1-C-(indol-3-yl)glycerol 3-phosphate_C11H12NO6P in the cytoplasm. indole-3-glycerol-phosphate synthase (EC 4.1.1.48), encoded by YALI0D11110g.
- L-serine_C3H7NO3 + 1-C-(indol-3-yl)glycerol 3-phosphate_C11H12NO6P → H2O_H2O + glyceraldehyde 3-phosphate_C3H5O6P + L-tryptophan_C11H12N2O2 in the cytoplasm. tryptophan synthase (indoleglycerol phosphate) (EC 4.2.1.20), encoded by YALI0F24893g.
- L-tryptophan_C11H12N2O2 + keto-phenylpyruvate_C9H7O3 → L-phenylalanine_C9H11NO2 + indole-3-pyruvate_C11H8NO3 in the cytoplasm. tryptophan transaminase, encoded by YALI0C05258g.
- 2-oxoglutarate_C5H6O5 + L-phenylalanine_C9H11NO2 ⇌ L-glutamate_C5H9NO4 + keto-phenylpyruvate_C9H7O3 in the cytoplasm. phenylalanine transaminase (EC 2.6.1.5), encoded by YALI0E20977g.
- L-glutamate_C5H9NO4 + 3-(4-hydroxyphenyl)pyruvate_C9H8O4 ⇌ 2-oxoglutarate_C5H6O5 + L-tyrosine_C9H11NO3 in the cytoplasm. tyrosine transaminase (EC 2.6.1.5), encoded by YALI0E20977g.
- L-alanine_C3H7NO2 + 3-(4-hydroxyphenyl)pyruvate_C9H8O4 ⇌ pyruvate_C3H4O3 + L-tyrosine_C9H11NO3 in the cytoplasm. tyrosine transaminase, encoded by YALI0C05258g.
- pyruvate_C3H4O3 + L-phenylalanine_C9H11NO2 ⇌ L-alanine_C3H7NO2 + keto-phenylpyruvate_C9H7O3 in the cytoplasm. phenylalanine transaminase, encoded by YALI0C05258g.
- H+_p+1 + prephenate_C10H10O6 → H2O_H2O + carbon dioxide_CO2 + keto-phenylpyruvate_C9H7O3 in the cytoplasm. prephenate dehydratase (EC 4.2.1.51), encoded by YALI0B17336g.
- H+_p+1 + NADPH_C21H30N7O17P3 + 3-dehydroshikimate_C7H8O5 → NADP(+)_C21H28N7O17P3 + shikimate_C7H10O5 in the cytoplasm. shikimate dehydrogenase (EC 1.1.1.25), encoded by YALI0F12639g.
- NADP(+)_C21H28N7O17P3 + prephenate_C10H10O6 → NADPH_C21H30N7O17P3 + carbon dioxide_CO2 + 3-(4-hydroxyphenyl)pyruvate_C9H8O4 in the cytoplasm. prephenate dehydrogenase (NADP) (EC 1.3.1.13), encoded by YALI0F17644g.
- oxygen_O2 + 3-(4-hydroxyphenyl)pyruvate_C9H8O4 → carbon dioxide_CO2 + homogentisate in the cytoplasm. 4-hydroxyphenylpyruvate dioxygenase (EC 1.13.11.27), encoded by YALI0B21846g.
- oxygen_O2 + homogentisate → H+_p+1 + 4-maleyl-acetoacetate in the cytoplasm. homogentisate 1,2-dioxygenase (EC 1.13.11.5), no gene assigned.
- 4-maleyl-acetoacetate ⇌ 4-fumaryl-acetoacetate in the cytoplasm. maleylacetoacetate isomerase (EC 5.2.1.2), no gene assigned.
- ATP_C10H16N5O13P3 + shikimate_C7H10O5 → H+_p+1 + 3-phosphoshikimic acid_C7H8O8P + ADP_C10H15N5O10P2 in the cytoplasm. shikimate kinase (EC 2.7.1.71), encoded by YALI0F12639g.
- phosphoenolpyruvate_C3H5O6P + 3-phosphoshikimic acid_C7H8O8P → phosphate_H3O4P + 5-O-(1-carboxyvinyl)-3-phosphoshikimic acid_C10H9O10P in the cytoplasm. 3-phosphoshikimate 1-carboxyvinyltransferase (EC 2.5.1.19), encoded by YALI0F12639g.
- 5-O-(1-carboxyvinyl)-3-phosphoshikimic acid_C10H9O10P → phosphate_H3O4P + chorismate_C10H10O6 in the cytoplasm. chorismate synthase (EC 4.2.3.5), encoded by YALI0D17930g.
- chorismate_C10H10O6 + L-glutamine_C5H10N2O3 → pyruvate_C3H4O3 + H+_p+1 + L-glutamate_C5H9NO4 + anthranilate_C7H7NO2 in the cytoplasm. anthranilate synthase (EC 4.1.3.27), encoded by YALI0E14751g and YALI0D11110g.
- PRPP_C5H8O14P3 + anthranilate_C7H7NO2 → diphosphate_H4O7P2 + N-(5-phospho-beta-D-ribosyl)anthranilate_C12H13NO9P in the cytoplasm. anthranilate phosphoribosyltransferase (EC 2.4.2.18), encoded by YALI0D27170g.
- N-(5-phospho-beta-D-ribosyl)anthranilate_C12H13NO9P → 1-(2-carboxyphenylamino)-1-deoxy-D-ribulose 5-phosphate_C12H16NO9P in the cytoplasm. phosphoribosylanthranilate isomerase (EC 5.3.1.24), encoded by YALI0B07667g.
- chorismate_C10H10O6 → prephenate_C10H10O6 in the cytoplasm. chorismate mutase (EC 5.4.99.5), encoded by YALI0E17479g.